erythritol transport system ATP-binding protein
KEGG ortholog K17204
Symbol: eryE

[Pathways]
* ABC transporters (map02010)

[Functional classification]
* KEGG Orthology (KO) > Brite Hierarchies > Protein families: signaling and cellular processes > Transporters
* Transporters > ABC transporters, prokaryotic type > Saccharide, polyol, and lipid transporters > Erythritol transporter

[Cross-references]
* COG: COG1129
* TC: 3.A.1.2.11 3.A.1.2.16

[References]
* Yost CK et al. Characterization of genes involved in erythritol catabolism in Rhizobium leguminosarum bv. viciae. Microbiology 152:2061-74 (2006) doi:10.1099/mic.0.28938-0
* Geddes BA et al. A locus necessary for the transport and catabolism of erythritol in Sinorhizobium meliloti. Microbiology 156:2970-81 (2010) doi:10.1099/mic.0.041905-0
